Equation: (4-chloro-2-methylphenoxy)acetate + 2-oxoglutarate + O2 = 2-methyl-4-chlorophenol + glyoxylate + succinate + CO2
Left side:
- (4-chloro-2-methylphenoxy)acetate: CHEBI:231609; formula C9H8ClO3, charge -1; SMILES Cc1cc(Cl)ccc1OCC(=O)[O-]
- 2-oxoglutarate [2-oxoglutarate(2−)]: CHEBI:16810; formula C5H4O5, charge -2; SMILES O=C([O-])CCC(=O)C(=O)[O-]
- O2 [dioxygen]: CHEBI:15379; formula O2, charge 0; SMILES O=O
Right side:
- 2-methyl-4-chlorophenol [4-chloro-2-methylphenol]: CHEBI:1800; formula C7H7ClO, charge 0; SMILES Cc1cc(Cl)ccc1O
- glyoxylate: CHEBI:36655; formula C2HO3, charge -1; SMILES O=CC(=O)[O-]
- succinate [succinate(2−)]: CHEBI:30031; formula C4H4O4, charge -2; SMILES O=C([O-])CCC(=O)[O-]
- CO2 [carbon dioxide]: CHEBI:16526; formula CO2, charge 0; SMILES O=C=O
Reaction SMILES (left to right): CC1=C(OCC(=O)[O-])C=CC(Cl)=C1.O=C([O-])CCC(=O)C(=O)[O-].O=O>>CC1=C(O)C=CC(Cl)=C1.[H]C(=O)C(=O)[O-].O=C([O-])CCC(=O)[O-].O=C=O
Status: approved, chemically balanced.

Literature: PMID:14676989, PMID:3036764

Enzyme classification: EC 1.14.11.83, Oxidoreductases; Acting on paired donors, with incorporation or reduction of molecular oxygen. The oxygen incorporated need not be derived from O2; With 2-oxoglutarate as one donor, and incorporation of one atom each of oxygen into both donors
Cross-references: MetaCyc RXN-9864
Comment: Published in: Pieper, D.H., Reineke, W., Engesser, KH. et al. Metabolism of 2,4-dichlorophenoxyacetic acid, 4-chloro-2-methylphenoxyacetic acid and 2-methylphenoxyacetic acid by Alcaligenes eutrophus JMP 134. Arch. Microbiol. 150, 95–102 (1988). DOI:10.1007/BF00409724
Rhea entry RHEA:80599.
